# DVU0525 regulon

Organism: Desulfovibrio vulgaris Hildenborough
Source: RegPrecise 3
Regulator type: Transcription factor
Size: 2 genes in 1 operons
Method: comparative genomics reconstruction; positions are relative to the first gene's start codon

Regulated operons:
- DVU0525-DVU0526. Site: AGTTGCCTATGCAACT at -28 (score 5.3). Genes: DVU0525: Transcriptional regulator, MarR family; DVU0526: Efflux pump involved in antibiotic resistance, MFS family.

Biological process: Multidrug resistance
Regulator family: MarR
Regulator locus tag: DVU0525
Regulog: DVU0525 - Desulfovibrionales
